EC 2.1.1.375: NNS virus cap methyltransferase

Reaction catalysed:
- a 5'-end (5'-triphosphoguanosine)-adenylyl-adenylyl-cytidylyl-adenosine in mRNA + 2 S-adenosyl-L-methionine = a 5'-end (N(7)-methyl 5'-triphosphoguanosine)-(2'-O-methyladenylyl)-adenylyl-cytidylyl-adenosine in mRNA + 2 S-adenosyl-L-homocysteine + H(+)
Comments:
- The enzyme from non-segmented negative strain (NNS) viruses (e.g. rhabdoviruses) catalyzes two successive methylations.
- In higher eukaryotes the two methylations occur in the reverse order and are catalyzed by two different enzymes (cf. EC 2.1.1.56 and EC 2.1.1.57) that do not required a specific motif.
Class: Transferases (EC 2.-.-.-) > Transferring one-carbon groups (EC 2.1.-.-) > Methyltransferases (EC 2.1.1.-)
Rhea reactions: a 5'-end (5'-triphosphoguanosine)-adenylyl-adenylyl-cytidylyl-adenosine in mRNA + 2 S-adenosyl-L-methionine = a 5'-end (N(7)-methyl 5'-triphosphoguanosine)-(2'-O-methyladenylyl)-adenylyl-cytidylyl-adenosine in mRNA + 2 S-adenosyl-L-homocysteine + H(+) (RHEA:65376)

Swiss-Prot proteins (2 in 2 organisms):
- Phocine distemper virus (PDV): L (P35946)
- Rabies virus (strain China/DRV) (RABV): L (Q0GBX5)
